Disease: African trypanosomiasis
KEGG disease H00357
Also called: Sleeping sickness
Category: Parasitic infectious disease

African trypanosomiasis is a parasitic disease affecting both humans and livestock. It is one of the most common serious protozoan infections in sub-Saharan Africa, especially in areas of conflict. Its causative agent is Trypanosoma brucei, whose protein has been shown to induce apoptosis in human brain.

[Pathogens]
Trypanosoma brucei

[Drugs]
Fexinidazole

[Disease pathway maps]
African trypanosomiasis (hsa05143)

[Classification]
Human diseases in ICD-11 classification > 01 Certain infectious or parasitic diseases > Parasitic diseases > Nonintestinal protozoal diseases > 1F51  African trypanosomiasis
Genome-based classification of infectious diseases > Parasitic infections (protists) > Infections caused by Euglenozoa

[Comment]
Vector: Glossina pallidipes (tsetse fly)

[Cross-references]
ICD-11: 1F51
ICD-10: B56
MeSH: D014353
MedlinePlus: 001362

[References]
Hotez PJ and Kamath A. Neglected tropical diseases in sub-saharan Africa: review of their prevalence, distribution, and disease burden. PLoS Negl Trop Dis 3:e412 (2009) doi:10.1371/journal.pntd.0000412
Stiles JK et al. Trypanosome apoptotic factor mediates apoptosis in human brain vascular endothelial cells. Mol Biochem Parasitol 133:229-40 (2004) doi:10.1016/j.molbiopara.2003.10.011
